Target: MYEF2
Organism: Homo sapiens
Identifier: Q9P2K5
Protein name: Myelin expression factor 2

Regulation collected from pathway and interaction resources:
1. Signalling regulators without a cited paper, each activates MYEF2: AKT2, FRK, MEF2C, VEGFA [Wang]
2. Signalling regulators without a cited paper, each inhibits MYEF2: CABIN1, HDAC1, HDAC3, HDAC9 [Wang]
3. AR (Androgen receptor) regulates transcription of MYEF2 [HTRIdb; PMID 20610535]
4. HDAC9 (Histone deacetylase 9) represses transcription of MYEF2 [TRRUST; PMID 10487760]
5. MYOG (Myogenin) induces transcription of MYEF2 [TRRUST, DoRothEA confidence D; PMID 1656214]

Intercellular roles and location: intracellular